Participants:
- N-acetyl-D-galactosamino-1,5-lactone: CHEBI:184299; formula C8H13NO6, charge 0; SMILES CC(=O)N[C@H]1C(=O)O[C@H](CO)[C@H](O)[C@@H]1O
- H2O [water]: CHEBI:15377; formula H2O, charge 0; SMILES O
- N-acetyl-D-galactosaminate: CHEBI:28655; formula C8H14NO7, charge -1; SMILES CC(=O)N[C@@H](C(=O)[O-])[C@@H](O)[C@@H](O)[C@H](O)CO
- H(+) [hydron]: CHEBI:15378; formula H, charge 1; SMILES [H+]
Reaction SMILES (left to right): CC(=O)N[C@H]1C(=O)O[C@H](CO)[C@H](O)[C@@H]1O.[H]O[H]>>CC(=O)N[C@@H](C(=O)[O-])[C@@H](O)[C@@H](O)[C@H](O)CO.[H+]
Status: approved, chemically balanced.

These participants make up RHEA:69520: N-acetyl-D-galactosamino-1,5-lactone + H2O = N-acetyl-D-galactosaminate + H(+)
Comment: RHEA:69520 part of RHEA:69512 This reaction can occur spontaneously. Published in: "Purification and properties of N-acyl-D-hexosamine oxidase from Pseudomonas sp 15-1." Horiuchi, T. Agric. Biol. Chem. 53 (1989) 361–368. DOI:10.1080/00021369.1989.10869298 https://www.tandfonline.com/doi/abs/10.1080/00021369.1989.10869298
